Bialaphos (cpd03875) in ModelSEED biochemistry

formula C11H21N3O6P, charge -1, mass 322.0; SMILES C[C@H](NC(=O)[C@H](C)NC(=O)[C@@H]([NH3+])CCP(C)(=O)[O-])C(=O)[O-]; InChIKey GINJFDRNADDBIN-FXQIFTODSA-M

Synonyms: (2S)-2-amino-4-(hydroxymethylphosphinyl)butanoyl-L-alanyl-L-alanine; 2-Amino-4-(methylphosphino)butyrylalanylalanine; 2-amino-4-(methylphosphino)butyrylalanylalanine; Bilanafos; PTT; Phosphinothricin tripeptide; bilanafos; gamma-(Hydroxymethylphosphinyl)-L-alpha-aminobutyryl-L-alanyl-L- alanine

KEGG C06457; MetaCyc CPD-10013

Formed in:
- H2O + N-Acetylbialaphos <=> Acetate + Bialaphos (rxn14181)
- H2O + N-acetyl-PTT <=> Acetate + Bialaphos (rxn21151, EC 3.1.1.-)
Consumed in:
- Bialaphos => Foscarnet (rxn03522)